Asbestos causes necrotic cell death in HM, which leads to the release of HMGB1 into the extra cellular space
Malignant Mesothelioma: Facts, Myths and Hypotheses. Michele Carbone, et al. J Cell Physiol. ;227(1):44-58. PMC3143206, Figure 1

Asbestos causes necrotic cell death in HM, which leads to the release of HMGB1 into the extra cellular space. HMGB1 release causes macrophages accumulation, inflammatory response, and especially the secretion of TNF-alpha. TNF-alpha activates NF-kB pathway, which increases HM survival after asbestos exposure. This allows HM with asbestos-induced DNA damage to divide rather than die and, if key genetic alterations accumulate, to eventually develop into MM.

Candidate Homo sapiens genes, from OCR of the figure and alias matching: TNF, HMGB1
